MNXR197509: reaction in the MetaNetX namespace

Reaction: (5E)-3-amino-4-sulfanyl-5-(sulfanylmethylidene)pyrrolidin-2-one (MNXM1368558) + CO2 (MNXM13) = 4-amino-2-(methanethioyl)-5-oxo-3-sulfanylpyrrolidine-2-carboxylate (MNXM164286) + H(+) (MNXM1)
Mass and charge balanced.
Compounds:
- (5E)-3-amino-4-sulfanyl-5-(sulfanylmethylidene)pyrrolidin-2-one (MNXM1368558; metacycM:CPD-18202), C5H9N2OS2, charge 1, SMILES [NH3+]C1C(=O)N/C(=C/S)C1S
- CO2 (MNXM13; chebi:16526), CO2, charge 0, SMILES O=C=O
- 4-amino-2-(methanethioyl)-5-oxo-3-sulfanylpyrrolidine-2-carboxylate (MNXM164286; metacycM:CPD-18203), C6H8N2O3S2, charge 0, SMILES [NH3+]C1C(=O)NC(C=S)(C(=O)[O-])C1S
- H(+) (MNXM1; mnx:PROTON), H, charge 1, SMILES [H+]
EC numbers: 4.1.1

The same reaction in each source database:
- MetaCyc RXN-16873: 4-amino-2-(methanethioyl)-5-oxo-3-sulfanylpyrrolidine-2-carboxylate + H+ => (5E)-3-amino-4-sulfanyl-5-(sulfanylmethylidene)pyrrolidin-2-one + CO2
